MNXR171778: reaction in the MetaNetX namespace

Reaction: reduced [NADPH--hemoprotein reductase] + 3-methylphenol + O2 = oxidized [NADPH--hemoprotein reductase] + 3-hydroxybenzyl alcohol + H2O
Not balanced or not checked.
Compounds:
- reduced [NADPH--hemoprotein reductase] (MNXM1090405; rheaG:11964)
- 3-methylphenol (MNXM2330; chebi:17231), C7H8O, charge 0, SMILES CC1=CC(O)=CC=C1
- O2 (MNXM735438; chebi:15379), O2, charge 0, SMILES O=O
- oxidized [NADPH--hemoprotein reductase] (MNXM1090406; rheaG:11965)
- 3-hydroxybenzyl alcohol (MNXM2785; chebi:17069), C7H8O2, charge 0, SMILES OCC1=CC(O)=CC=C1
- H2O (WATER; mnx:WATER), H2O, charge 0, SMILES [H]O[H]

The same reaction in each source database:
- Rhea 62208: 3-methylphenol + reduced [NADPH--hemoprotein reductase] + O2 = 3-hydroxybenzyl alcohol + oxidized [NADPH--hemoprotein reductase] + H2O + H(+)
